Type: synthetic organic, approved drug

Targets:
Estrogen receptor-α [ESR1] (antagonist; pKi 9.0; human; PMID 12672240)
Estrogen receptor-β [ESR2] (antagonist; pKi 8.9; human; PMID 12672240)
GPER [GPER1] (agonist, full agonist; pKi 7.0; human; PMID 15539556)

Ligand: fulvestrant